Caption: The polyol pathway. In conditions of excess of glucose, as occurring in diabetes, glucose undertakes the polyol pathway to be converted to fructose through the consecutive action of aldose reductase and sorbitol dehydrogenase. This alternative pathway for the metabolism of glucose leads to the increase in fructose levels in tissues of diabetic patients and of the NADH/NAD+ ratio that contrasts GAP-dehydrogenase activity leading to accumulation of the triose phosphates GAP and DHAP, precursors of the dicarbonyls compounds glyoxal (GO) and methylglyoxal (MGO).
Paper: Dietary Sugars and Endogenous Formation of Advanced Glycation Endproducts: Emerging Mechanisms of Disease. Manuela Aragno, et al. Nutrients. 2017 Apr;9(4):385. PMC5409724, SF2
Pathway figure: The polyol pathway
